Polyvinyl Chloride
Danio rerio, Comparative Toxicogenomics Database, MeSH D011143

Interactions in context:
- [Cadmium co-treated with [Polyvinyl Chloride results in increased abundance of Microplastics]] results in increased expression of GPX1A mRNA (PMID 39288879)
- [Polyvinyl Chloride results in increased abundance of Microplastics] which results in increased expression of GPX1A mRNA (PMID 39288879)
- [Cadmium co-treated with [Polyvinyl Chloride results in increased abundance of Microplastics]] results in increased expression of IL1B mRNA (PMID 39288879)
- [Cadmium co-treated with [Polyvinyl Chloride results in increased abundance of Microplastics]] results in increased expression of IL1B protein (PMID 39288879)
- [Polyvinyl Chloride results in increased abundance of Microplastics] which results in increased expression of IL1B mRNA (PMID 39288879)
- [Cadmium co-treated with [Polyvinyl Chloride results in increased abundance of Microplastics]] results in increased expression of TNFA protein (PMID 39288879)
- [Polyvinyl Chloride results in increased abundance of Microplastics] which results in increased expression of TNFA protein (PMID 39288879)

Effects on cell and tissue processes:
- [Cadmium co-treated with [Polyvinyl Chloride results in increased abundance of Microplastics]] results in increased lipid oxidation, in Intestines (PMID 39288879)
- [[Cadmium co-treated with [Polyvinyl Chloride results in increased abundance of Microplastics]] results in increased lipid oxidation] which results in increased abundance of Malondialdehyde, in Intestines (PMID 39288879)
- [Cadmium co-treated with [Polyvinyl Chloride results in increased abundance of Microplastics]] affects metabolic process, in Intestines (PMID 39288879)
- [[Cadmium co-treated with [Polyvinyl Chloride results in increased abundance of Microplastics]] affects metabolic process] which results in decreased abundance of 1-methylguanosine, in Intestines (PMID 39288879)
- [[Cadmium co-treated with [Polyvinyl Chloride results in increased abundance of Microplastics]] affects metabolic process] which results in decreased abundance of 2-Aminoadipic Acid, in Intestines (PMID 39288879)
- [[Cadmium co-treated with [Polyvinyl Chloride results in increased abundance of Microplastics]] affects metabolic process] which results in decreased abundance of 2'-deoxy-5'-adenosine monophosphate, in Intestines (PMID 39288879)
- [[Cadmium co-treated with [Polyvinyl Chloride results in increased abundance of Microplastics]] affects metabolic process] which results in decreased abundance of 2'-deoxyadenosine, in Intestines (PMID 39288879)
- [[Cadmium co-treated with [Polyvinyl Chloride results in increased abundance of Microplastics]] affects metabolic process] which results in decreased abundance of 2-pyrrolecarboxylic acid, in Intestines (PMID 39288879)
- [[Cadmium co-treated with [Polyvinyl Chloride results in increased abundance of Microplastics]] affects metabolic process] which results in decreased abundance of 4-hydroxybutyric acid, in Intestines (PMID 39288879)
- [[Cadmium co-treated with [Polyvinyl Chloride results in increased abundance of Microplastics]] affects metabolic process] which results in decreased abundance of 7-ketolithocholic acid, in Intestines (PMID 39288879)
- [[Cadmium co-treated with [Polyvinyl Chloride results in increased abundance of Microplastics]] affects metabolic process] which results in decreased abundance of acetoacetic acid, in Intestines (PMID 39288879)
- [[Cadmium co-treated with [Polyvinyl Chloride results in increased abundance of Microplastics]] affects metabolic process] which results in decreased abundance of Acetylcarnitine, in Intestines (PMID 39288879)
- [[Cadmium co-treated with [Polyvinyl Chloride results in increased abundance of Microplastics]] affects metabolic process] which results in decreased abundance of acetyl tert-butyl dimethylindan, in Intestines (PMID 39288879)
- [[Cadmium co-treated with [Polyvinyl Chloride results in increased abundance of Microplastics]] affects metabolic process] which results in decreased abundance of Adenosine Monophosphate, in Intestines (PMID 39288879)
- [[Cadmium co-treated with [Polyvinyl Chloride results in increased abundance of Microplastics]] affects metabolic process] which results in decreased abundance of Chenodeoxycholic Acid, in Intestines (PMID 39288879)
- [[Cadmium co-treated with [Polyvinyl Chloride results in increased abundance of Microplastics]] affects metabolic process] which results in decreased abundance of Cholecalciferol, in Intestines (PMID 39288879)
- [[Cadmium co-treated with [Polyvinyl Chloride results in increased abundance of Microplastics]] affects metabolic process] which results in decreased abundance of Cholic Acid, in Intestines (PMID 39288879)
- [[Cadmium co-treated with [Polyvinyl Chloride results in increased abundance of Microplastics]] affects metabolic process] which results in decreased abundance of Citrulline, in Intestines (PMID 39288879)
- [[Cadmium co-treated with [Polyvinyl Chloride results in increased abundance of Microplastics]] affects metabolic process] which results in decreased abundance of Cytidine Monophosphate N-Acetylneuraminic Acid, in Intestines (PMID 39288879)
- [[Cadmium co-treated with [Polyvinyl Chloride results in increased abundance of Microplastics]] affects metabolic process] which results in decreased abundance of Deoxycholic Acid, in Intestines (PMID 39288879)
- [[Cadmium co-treated with [Polyvinyl Chloride results in increased abundance of Microplastics]] affects metabolic process] which results in decreased abundance of Deoxycytidine Monophosphate, in Intestines (PMID 39288879)
- [[Cadmium co-treated with [Polyvinyl Chloride results in increased abundance of Microplastics]] affects metabolic process] which results in decreased abundance of D-ribono-1,4-lactone, in Intestines (PMID 39288879)
- [[Cadmium co-treated with [Polyvinyl Chloride results in increased abundance of Microplastics]] affects metabolic process] which results in decreased abundance of Flavin Mononucleotide, in Intestines (PMID 39288879)
- [[Cadmium co-treated with [Polyvinyl Chloride results in increased abundance of Microplastics]] affects metabolic process] which results in decreased abundance of fructose-6-phosphate, in Intestines (PMID 39288879)
- [[Cadmium co-treated with [Polyvinyl Chloride results in increased abundance of Microplastics]] affects metabolic process] which results in decreased abundance of fumaric acid, in Intestines (PMID 39288879)
- [[Cadmium co-treated with [Polyvinyl Chloride results in increased abundance of Microplastics]] affects metabolic process] which results in decreased abundance of gallocatechol, in Intestines (PMID 39288879)
- [[Cadmium co-treated with [Polyvinyl Chloride results in increased abundance of Microplastics]] affects metabolic process] which results in decreased abundance of gamma-Aminobutyric Acid, in Intestines (PMID 39288879)
- [[Cadmium co-treated with [Polyvinyl Chloride results in increased abundance of Microplastics]] affects metabolic process] which results in decreased abundance of gluconic acid, in Intestines (PMID 39288879)
- [[Cadmium co-treated with [Polyvinyl Chloride results in increased abundance of Microplastics]] affects metabolic process] which results in decreased abundance of Glutamic Acid, in Intestines (PMID 39288879)
- [[Cadmium co-treated with [Polyvinyl Chloride results in increased abundance of Microplastics]] affects metabolic process] which results in decreased abundance of glutamyl-glutamic acid, in Intestines (PMID 39288879)
- [[Cadmium co-treated with [Polyvinyl Chloride results in increased abundance of Microplastics]] affects metabolic process] which results in decreased abundance of Glutathione Disulfide, in Intestines (PMID 39288879)
- [[Cadmium co-treated with [Polyvinyl Chloride results in increased abundance of Microplastics]] affects metabolic process] which results in decreased abundance of hexanoylcarnitine, in Intestines (PMID 39288879)
- [[Cadmium co-treated with [Polyvinyl Chloride results in increased abundance of Microplastics]] affects metabolic process] which results in decreased abundance of indol-3-yl pyruvic acid, in Intestines (PMID 39288879)
- [[Cadmium co-treated with [Polyvinyl Chloride results in increased abundance of Microplastics]] affects metabolic process] which results in decreased abundance of indole-3-lactic acid, in Intestines (PMID 39288879)
- [[Cadmium co-treated with [Polyvinyl Chloride results in increased abundance of Microplastics]] affects metabolic process] which results in decreased abundance of Levodopa, in Intestines (PMID 39288879)
- [[Cadmium co-treated with [Polyvinyl Chloride results in increased abundance of Microplastics]] affects metabolic process] which results in decreased abundance of Lysine, in Intestines (PMID 39288879)
- [[Cadmium co-treated with [Polyvinyl Chloride results in increased abundance of Microplastics]] affects metabolic process] which results in decreased abundance of malic acid, in Intestines (PMID 39288879)
- [[Cadmium co-treated with [Polyvinyl Chloride results in increased abundance of Microplastics]] affects metabolic process] which results in decreased abundance of methionine methyl ester, in Intestines (PMID 39288879)
- [[Cadmium co-treated with [Polyvinyl Chloride results in increased abundance of Microplastics]] affects metabolic process] which results in decreased abundance of N-acetylalanine, in Intestines (PMID 39288879)
- [[Cadmium co-treated with [Polyvinyl Chloride results in increased abundance of Microplastics]] affects metabolic process] which results in decreased abundance of N-acetylmethionine, in Intestines (PMID 39288879)
- [[Cadmium co-treated with [Polyvinyl Chloride results in increased abundance of Microplastics]] affects metabolic process] which results in decreased abundance of N-acetylphenylalanine, in Intestines (PMID 39288879)
- [[Cadmium co-treated with [Polyvinyl Chloride results in increased abundance of Microplastics]] affects metabolic process] which results in decreased abundance of Niacin, in Intestines (PMID 39288879)
- [[Cadmium co-treated with [Polyvinyl Chloride results in increased abundance of Microplastics]] affects metabolic process] which results in decreased abundance of N-lactoyl-phenylalanine, in Intestines (PMID 39288879)
- [[Cadmium co-treated with [Polyvinyl Chloride results in increased abundance of Microplastics]] affects metabolic process] which results in decreased abundance of norbuprenorphine, in Intestines (PMID 39288879)
- [[Cadmium co-treated with [Polyvinyl Chloride results in increased abundance of Microplastics]] affects metabolic process] which results in decreased abundance of octopine, in Intestines (PMID 39288879)
- [[Cadmium co-treated with [Polyvinyl Chloride results in increased abundance of Microplastics]] affects metabolic process] which results in decreased abundance of Ornithine, in Intestines (PMID 39288879)
- [[Cadmium co-treated with [Polyvinyl Chloride results in increased abundance of Microplastics]] affects metabolic process] which results in decreased abundance of phenylalanylphenylalanine, in Intestines (PMID 39288879)
- [[Cadmium co-treated with [Polyvinyl Chloride results in increased abundance of Microplastics]] affects metabolic process] which results in decreased abundance of prolylleucine, in Intestines (PMID 39288879)
- [[Cadmium co-treated with [Polyvinyl Chloride results in increased abundance of Microplastics]] affects metabolic process] which results in decreased abundance of Prostaglandin D2, in Intestines (PMID 39288879)
- [[Cadmium co-treated with [Polyvinyl Chloride results in increased abundance of Microplastics]] affects metabolic process] which results in decreased abundance of Pyridoxamine, in Intestines (PMID 39288879)
- [[Cadmium co-treated with [Polyvinyl Chloride results in increased abundance of Microplastics]] affects metabolic process] which results in decreased abundance of quinaldic acid, in Intestines (PMID 39288879)
- [[Cadmium co-treated with [Polyvinyl Chloride results in increased abundance of Microplastics]] affects metabolic process] which results in decreased abundance of Sodium Cholate, in Intestines (PMID 39288879)
- [[Cadmium co-treated with [Polyvinyl Chloride results in increased abundance of Microplastics]] affects metabolic process] which results in decreased abundance of Succinic Acid, in Intestines (PMID 39288879)
- [[Cadmium co-treated with [Polyvinyl Chloride results in increased abundance of Microplastics]] affects metabolic process] which results in decreased abundance of succinyladenosine, in Intestines (PMID 39288879)
- [[Cadmium co-treated with [Polyvinyl Chloride results in increased abundance of Microplastics]] affects metabolic process] which results in decreased abundance of Taurochenodeoxycholic Acid, in Intestines (PMID 39288879)
- [[Cadmium co-treated with [Polyvinyl Chloride results in increased abundance of Microplastics]] affects metabolic process] which results in decreased abundance of Taurocholic Acid, in Intestines (PMID 39288879)
- [[Cadmium co-treated with [Polyvinyl Chloride results in increased abundance of Microplastics]] affects metabolic process] which results in decreased abundance of Taurodeoxycholic Acid, in Intestines (PMID 39288879)
- [[Cadmium co-treated with [Polyvinyl Chloride results in increased abundance of Microplastics]] affects metabolic process] which results in decreased abundance of Tryptophan, in Intestines (PMID 39288879)
- [[Cadmium co-treated with [Polyvinyl Chloride results in increased abundance of Microplastics]] affects metabolic process] which results in decreased abundance of Uric Acid, in Intestines (PMID 39288879)
- [[Cadmium co-treated with [Polyvinyl Chloride results in increased abundance of Microplastics]] affects metabolic process] which results in decreased abundance of veratraldehyde, in Intestines (PMID 39288879)
- [[Cadmium co-treated with [Polyvinyl Chloride results in increased abundance of Microplastics]] affects metabolic process] which results in decreased abundance of xanthosine, in Intestines (PMID 39288879)
- [[Cadmium co-treated with [Polyvinyl Chloride results in increased abundance of Microplastics]] affects metabolic process] which results in increased abundance of acetophenone, in Intestines (PMID 39288879)
- [[Cadmium co-treated with [Polyvinyl Chloride results in increased abundance of Microplastics]] affects metabolic process] which results in increased abundance of andrographolide, in Intestines (PMID 39288879)
- [[Cadmium co-treated with [Polyvinyl Chloride results in increased abundance of Microplastics]] affects metabolic process] which results in increased abundance of cinnamaldehyde, in Intestines (PMID 39288879)
- [[Cadmium co-treated with [Polyvinyl Chloride results in increased abundance of Microplastics]] affects metabolic process] which results in increased abundance of cuminaldehyde, in Intestines (PMID 39288879)
- [[Cadmium co-treated with [Polyvinyl Chloride results in increased abundance of Microplastics]] affects metabolic process] which results in increased abundance of Enrofloxacin, in Intestines (PMID 39288879)
- [[Cadmium co-treated with [Polyvinyl Chloride results in increased abundance of Microplastics]] affects metabolic process] which results in increased abundance of Epitestosterone, in Intestines (PMID 39288879)
- [[Cadmium co-treated with [Polyvinyl Chloride results in increased abundance of Microplastics]] affects metabolic process] which results in increased abundance of Estradiol, in Intestines (PMID 39288879)
- [[Cadmium co-treated with [Polyvinyl Chloride results in increased abundance of Microplastics]] affects metabolic process] which results in increased abundance of Guanine, in Intestines (PMID 39288879)
- [[Cadmium co-treated with [Polyvinyl Chloride results in increased abundance of Microplastics]] affects metabolic process] which results in increased abundance of jasmone, in Intestines (PMID 39288879)
- [[Cadmium co-treated with [Polyvinyl Chloride results in increased abundance of Microplastics]] affects metabolic process] which results in increased abundance of Methionine, in Intestines (PMID 39288879)
- [[Cadmium co-treated with [Polyvinyl Chloride results in increased abundance of Microplastics]] affects metabolic process] which results in increased abundance of Neopterin, in Intestines (PMID 39288879)
- [[Cadmium co-treated with [Polyvinyl Chloride results in increased abundance of Microplastics]] affects metabolic process] which results in increased abundance of Niacinamide, in Intestines (PMID 39288879)
- [[Cadmium co-treated with [Polyvinyl Chloride results in increased abundance of Microplastics]] affects metabolic process] which results in increased abundance of palmitoleic acid, in Intestines (PMID 39288879)
- [[Cadmium co-treated with [Polyvinyl Chloride results in increased abundance of Microplastics]] affects metabolic process] which results in increased abundance of prostaglandin G2, in Intestines (PMID 39288879)
- [[Cadmium co-treated with [Polyvinyl Chloride results in increased abundance of Microplastics]] affects metabolic process] which results in increased abundance of S-Adenosylhomocysteine, in Intestines (PMID 39288879)
- [[Cadmium co-treated with [Polyvinyl Chloride results in increased abundance of Microplastics]] affects metabolic process] which results in increased abundance of Spermidine, in Intestines (PMID 39288879)
- [[Cadmium co-treated with [Polyvinyl Chloride results in increased abundance of Microplastics]] affects metabolic process] which results in increased abundance of tetrahydrocorticosterone, in Intestines (PMID 39288879)
- [Polyvinyl Chloride results in increased abundance of Microplastics] which affects metabolic process, in Intestines (PMID 39288879)
- [[Polyvinyl Chloride results in increased abundance of Microplastics] which affects metabolic process] which results in decreased abundance of 7-ketolithocholic acid, in Intestines (PMID 39288879)
- [[Polyvinyl Chloride results in increased abundance of Microplastics] which affects metabolic process] which results in decreased abundance of Acetylcarnitine, in Intestines (PMID 39288879)
- [[Polyvinyl Chloride results in increased abundance of Microplastics] which affects metabolic process] which results in decreased abundance of Chenodeoxycholic Acid, in Intestines (PMID 39288879)
- [[Polyvinyl Chloride results in increased abundance of Microplastics] which affects metabolic process] which results in decreased abundance of Cholecalciferol, in Intestines (PMID 39288879)
- [[Polyvinyl Chloride results in increased abundance of Microplastics] which affects metabolic process] which results in decreased abundance of Cholic Acid, in Intestines (PMID 39288879)
- [[Polyvinyl Chloride results in increased abundance of Microplastics] which affects metabolic process] which results in decreased abundance of ciprostene, in Intestines (PMID 39288879)
- [[Polyvinyl Chloride results in increased abundance of Microplastics] which affects metabolic process] which results in decreased abundance of Citrulline, in Intestines (PMID 39288879)
- [[Polyvinyl Chloride results in increased abundance of Microplastics] which affects metabolic process] which results in decreased abundance of Cytidine Monophosphate N-Acetylneuraminic Acid, in Intestines (PMID 39288879)
- [[Polyvinyl Chloride results in increased abundance of Microplastics] which affects metabolic process] which results in decreased abundance of Deoxycholic Acid, in Intestines (PMID 39288879)
- [[Polyvinyl Chloride results in increased abundance of Microplastics] which affects metabolic process] which results in decreased abundance of D-ribono-1,4-lactone, in Intestines (PMID 39288879)
- [[Polyvinyl Chloride results in increased abundance of Microplastics] which affects metabolic process] which results in decreased abundance of Enrofloxacin, in Intestines (PMID 39288879)
- [[Polyvinyl Chloride results in increased abundance of Microplastics] which affects metabolic process] which results in decreased abundance of gallocatechol, in Intestines (PMID 39288879)
- [[Polyvinyl Chloride results in increased abundance of Microplastics] which affects metabolic process] which results in decreased abundance of gluconic acid, in Intestines (PMID 39288879)
- [[Polyvinyl Chloride results in increased abundance of Microplastics] which affects metabolic process] which results in decreased abundance of glutamyl-glutamic acid, in Intestines (PMID 39288879)
- [[Polyvinyl Chloride results in increased abundance of Microplastics] which affects metabolic process] which results in decreased abundance of Glutathione Disulfide, in Intestines (PMID 39288879)
- [[Polyvinyl Chloride results in increased abundance of Microplastics] which affects metabolic process] which results in decreased abundance of hexanoylcarnitine, in Intestines (PMID 39288879)
- [[Polyvinyl Chloride results in increased abundance of Microplastics] which affects metabolic process] which results in decreased abundance of indole-3-lactic acid, in Intestines (PMID 39288879)
- [[Polyvinyl Chloride results in increased abundance of Microplastics] which affects metabolic process] which results in decreased abundance of N-acetylmethionine, in Intestines (PMID 39288879)
- [[Polyvinyl Chloride results in increased abundance of Microplastics] which affects metabolic process] which results in decreased abundance of N-lactoyl-phenylalanine, in Intestines (PMID 39288879)
- [[Polyvinyl Chloride results in increased abundance of Microplastics] which affects metabolic process] which results in decreased abundance of Ornithine, in Intestines (PMID 39288879)
- [[Polyvinyl Chloride results in increased abundance of Microplastics] which affects metabolic process] which results in decreased abundance of prolylleucine, in Intestines (PMID 39288879)
- [[Polyvinyl Chloride results in increased abundance of Microplastics] which affects metabolic process] which results in decreased abundance of quinaldic acid, in Intestines (PMID 39288879)
- [[Polyvinyl Chloride results in increased abundance of Microplastics] which affects metabolic process] which results in decreased abundance of Sodium Cholate, in Intestines (PMID 39288879)
- [[Polyvinyl Chloride results in increased abundance of Microplastics] which affects metabolic process] which results in decreased abundance of S-sulphocysteine, in Intestines (PMID 39288879)
- [[Polyvinyl Chloride results in increased abundance of Microplastics] which affects metabolic process] which results in decreased abundance of Taurochenodeoxycholic Acid, in Intestines (PMID 39288879)
- [[Polyvinyl Chloride results in increased abundance of Microplastics] which affects metabolic process] which results in decreased abundance of Taurocholic Acid, in Intestines (PMID 39288879)
- [[Polyvinyl Chloride results in increased abundance of Microplastics] which affects metabolic process] which results in decreased abundance of Taurodeoxycholic Acid, in Intestines (PMID 39288879)
- [[Polyvinyl Chloride results in increased abundance of Microplastics] which affects metabolic process] which results in increased abundance of 11,12-epoxy-5,8,14-eicosatrienoic acid, in Intestines (PMID 39288879)
- [[Polyvinyl Chloride results in increased abundance of Microplastics] which affects metabolic process] which results in increased abundance of 13-hydroxyoctadecatrienic acid, in Intestines (PMID 39288879)
- [[Polyvinyl Chloride results in increased abundance of Microplastics] which affects metabolic process] which results in increased abundance of 6-pentylpyrone, in Intestines (PMID 39288879)
- [[Polyvinyl Chloride results in increased abundance of Microplastics] which affects metabolic process] which results in increased abundance of 9-deoxy-delta-9-prostaglandin D2, in Intestines (PMID 39288879)
- [[Polyvinyl Chloride results in increased abundance of Microplastics] which affects metabolic process] which results in increased abundance of Adenine, in Intestines (PMID 39288879)
- [[Polyvinyl Chloride results in increased abundance of Microplastics] which affects metabolic process] which results in increased abundance of Ascorbic Acid, in Intestines (PMID 39288879)
- [[Polyvinyl Chloride results in increased abundance of Microplastics] which affects metabolic process] which results in increased abundance of benzylideneacetone, in Intestines (PMID 39288879)
- [[Polyvinyl Chloride results in increased abundance of Microplastics] which affects metabolic process] which results in increased abundance of ethyl glucuronide, in Intestines (PMID 39288879)
- [[Polyvinyl Chloride results in increased abundance of Microplastics] which affects metabolic process] which results in increased abundance of gingerol, in Intestines (PMID 39288879)
- [[Polyvinyl Chloride results in increased abundance of Microplastics] which affects metabolic process] which results in increased abundance of Methenolone, in Intestines (PMID 39288879)
- [[Polyvinyl Chloride results in increased abundance of Microplastics] which affects metabolic process] which results in increased abundance of N-oleoyldopamine, in Intestines (PMID 39288879)
- [[Polyvinyl Chloride results in increased abundance of Microplastics] which affects metabolic process] which results in increased abundance of Ouabain, in Intestines (PMID 39288879)
- [[Polyvinyl Chloride results in increased abundance of Microplastics] which affects metabolic process] which results in increased abundance of Prostaglandin D2, in Intestines (PMID 39288879)
- [[Polyvinyl Chloride results in increased abundance of Microplastics] which affects metabolic process] which results in increased abundance of prostaglandin E3, in Intestines (PMID 39288879)
- [[Polyvinyl Chloride results in increased abundance of Microplastics] which affects metabolic process] which results in increased abundance of prostaglandin G2, in Intestines (PMID 39288879)
- [[Polyvinyl Chloride results in increased abundance of Microplastics] which affects metabolic process] which results in increased abundance of sepiapterin, in Intestines (PMID 39288879)
- [[Polyvinyl Chloride results in increased abundance of Microplastics] which affects metabolic process] which results in increased abundance of Spermidine, in Intestines (PMID 39288879)
- [[Polyvinyl Chloride results in increased abundance of Microplastics] which affects metabolic process] which results in increased abundance of tetrahydrocorticosterone, in Intestines (PMID 39288879)
- [[Polyvinyl Chloride results in increased abundance of Microplastics] which affects metabolic process] which results in increased abundance of valerophenone, in Intestines (PMID 39288879)
- [[Polyvinyl Chloride results in increased abundance of Microplastics] which affects metabolic process] which results in increased abundance of verrucarol, in Intestines (PMID 39288879)
